ILC
Organism: Homo sapiens
Source: CellTypist, cell subtype

Members (5):
- AREG, IL7R, LST1, S100A13, TLE1